MYBR1, transcription factor MYB44 (Arabidopsis thaliana)

Lipid-related gene in the LIPID MAPS Proteome Database (LMP011379). Gene ID 836865. UniProt Q9FDW1.

Synonyms: ARABIDOPSIS THALIANA MYB DOMAIN PROTEIN 44; ATMYB44; ATMYBR1; myb domain protein r1; MYB44; MYBR1
Alternate names: transcription factor MYB44
GO function: DNA binding (IEA); chromatin binding (IEA); sequence-specific DNA binding transcription factor activity (IDA)
GO process: abscisic acid-activated signaling pathway (IEA); defense response to bacterium (IMP); defense response to fungus (IEP); regulation of jasmonic acid mediated signaling pathway (IMP); regulation of salicylic acid mediated signaling pathway (IMP); response to abscisic acid (IMP); response to auxin (IEP); response to cadmium ion (IEP); response to chitin (IEP); response to ethylene (IEP); response to gibberellin (IEP); response to jasmonic acid (IEP); response to salicylic acid (IEP); response to salt stress (IMP); response to water deprivation (IEP); transcription, DNA-templated (IEA)
GO component: nucleus (IDA)
Domains: Homeodomain-like; Myb domain; SANT/Myb domain